A drug

[Properties]
- Formula: C70H92ClN17O14
- Exact mass: 1429.6698
- Mol weight: 1431.04

[Efficacy]
- Gonadotropin-releasing hormone receptor antagonist

[Targets]
- GNRHR

[Pathways of the targets]
- Neuroactive ligand-receptor interaction (hsa04080)
- GnRH signaling pathway (hsa04912)

This drug is Cetrorelix (INN).
KEGG drug D07665
Also called: Cetrotide (TN)

[Classification]
- Anatomical Therapeutic Chemical (ATC) classification > H SYSTEMIC HORMONAL PREPARATIONS, EXCL. SEX HORMONES AND INSULINS > H01 PITUITARY AND HYPOTHALAMIC HORMONES AND ANALOGUES > H01C HYPOTHALAMIC HORMONES > H01CC Anti-gonadotropin-releasing hormones > H01CC02 Cetrorelix
- Target-based classification of drugs > G Protein-coupled receptors > Rhodopsin family > Gonadotropin-releasing hormone > GNRHR

[Comment]
- ATC code: H01CC02
- Chemical structure group: DG00505
- Product (DG00505): D01685<JP/US>

[Cross-references]
- CAS: 120287-85-6
- PubChem: 51091968
- ChEBI: 59224
- LigandBox: D07665
- NIKKAJI: J389.231J
